Organism: Flavobacterium johnsoniae (strain ATCC 17061 / DSM 2064 / JCM 8514 / BCRC 14874 / CCUG 350202 / NBRC 14942 / NCIMB 11054 / UW101) (Cytophaga johnsonae)

Sub-pathway: L-histidine from 5-phospho-alpha-D-ribose 1-diphosphate
Step 4 of 9: 1-(5-phosphoribosyl)-5-[(5-phosphoribosylamino)methylideneamino] imidazole-4-carboxamide isomerase, gene hisA (Fjoh_2873), UniProt A5FFX7, EC 5.3.1.16
  1-(5-phospho-beta-D-ribosyl)-5-[(5-phospho-beta-D-ribosylamino)methylideneamino]imidazole-4-carboxamide = 5-[(5-phospho-1-deoxy-D-ribulos-1-ylimino)methylamino]-1-(5-phospho-beta-D-ribosyl)imidazole-4-carboxamide [RHEA:15469]
  Location: Cytoplasm
  Evidence for the pathway: by sequence model
Step 5 of 9: Imidazole glycerol phosphate synthase subunit HisF, gene hisF (Fjoh_2872), UniProt A5FFX6, EC 4.3.2.10
  5-[(5-phospho-1-deoxy-D-ribulos-1-ylimino)methylamino]-1-(5-phospho-beta-D-ribosyl)imidazole-4-carboxamide + L-glutamine = D-erythro-1-(imidazol-4-yl)glycerol 3-phosphate + 5-amino-1-(5-phospho-beta-D-ribosyl)imidazole-4-carboxamide + L-glutamate + H(+) [RHEA:24793]
  Location: Cytoplasm
  Function: IGPS catalyzes the conversion of PRFAR and glutamine to IGP, AICAR and glutamate. The HisF subunit catalyzes the cyclization activity that produces IGP and AICAR from PRFAR using the ammonia provided by the HisH subunit.
  Evidence for the pathway: by sequence model
Step 7 of 9: Histidinol-phosphate aminotransferase, gene hisC (Fjoh_2876), UniProt A5FFY0, EC 2.6.1.9
  L-histidinol phosphate + 2-oxoglutarate = 3-(imidazol-4-yl)-2-oxopropyl phosphate + L-glutamate [RHEA:23744]
  Cofactors: pyridoxal 5'-phosphate
  Evidence for the pathway: by sequence model

Pathway: L-histidine biosynthesis (amino-acid biosynthesis) in Flavobacterium johnsoniae (strain ATCC 17061 / DSM 2064 / JCM 8514 / BCRC 14874 / CCUG 350202 / NBRC 14942 / NCIMB 11054 / UW101) (Cytophaga johnsonae).
